# Fibular hypoplasia and complex brachydactyly
Organism: Homo sapiens
Source: DisGeNet, disease

Members (2):
1. BMPR1B, GDF5